Reaction: (S)-2-Aceto-2-hydroxybutanoate <-> (R)-3-Hydroxy-3-methyl-2-oxopentanoate (SABIO-RK)